Curated chemical-gene interactions, Comparative Toxicogenomics Database
Organism: organism not stated

Interactions in context:
- CYP1A2 protein results in increased chemical synthesis of the compound (PMID 19146867)

Compound: Aflatoxin M1 (MeSH D016607)
